Pathway: (R)-mevalonate biosynthesis
Organism: Bos taurus (Bovine)

Class: Metabolic intermediate biosynthesis

Sub-pathway: (R)-mevalonate from acetyl-CoA
Step 2 of 3: Hydroxymethylglutaryl-CoA synthase, mitochondrial, gene HMGCS2, UniProt Q2KIE6, EC 2.3.3.10
  acetoacetyl-CoA + acetyl-CoA + H2O => (3S)-3-hydroxy-3-methylglutaryl-CoA + CoA + H(+) [RHEA:10188]
  Location: Mitochondrion
  Function: Catalyzes the first irreversible step in ketogenesis, condensing acetyl-CoA to acetoacetyl-CoA to form HMG-CoA, which is converted by HMG-CoA reductase (HMGCR) into mevalonate.
Step 3 of 3: 3-hydroxy-3-methylglutaryl-coenzyme A reductase, gene HMGCR, UniProt A7Z064, EC 1.1.1.34
  (3S)-3-hydroxy-3-methylglutaryl-CoA + 2 NADPH + 2 H(+) => (R)-mevalonate + 2 NADP(+) + CoA [RHEA:15989]
  Regulation: Regulated by a negative feedback mechanism through sterols and non-sterol metabolites derived from mevalonate (By similarity). Phosphorylation at Ser-872 down-regulates the catalytic activity (By similarity).
  Location: Endoplasmic reticulum membrane; Multi-pass membrane protein. Peroxisome membrane; Multi-pass membrane protein
  Function: Catalyzes the conversion of (3S)-hydroxy-3-methylglutaryl-CoA (HMG-CoA) to mevalonic acid, the rate-limiting step in the synthesis of cholesterol and other isoprenoids, thus plays a critical role in cellular cholesterol homeostasis.
